Drug: Cedazuridine (USAN/INN)
KEGG drug D11679

Properties:
Formula: C9H14F2N2O5
Exact mass: 268.0871
Mol weight: 268.2147

Efficacy:
Antineoplastic, CDA inhibitor

Targets:
CDA

Classification:
Target-based classification of drugs > Enzymes > Hydrolases (EC3) > Cytidine deaminase > CDA

Comment:
Treatment of myelodysplastic syndromes and chronic myelomonocytic leukemia
Product (mixture): D11848<US>

Cross-references:
CAS: 1141397-80-9
